MNXR121955: D-arginine dehydrogenase

Reaction: 5-guanidino-2-oxopentanoate (MNXM1037) + a reduced two electron carrier (MNXM36) + NH4(+) (MNXM729302) = D-arginine (MNXM1552) + Acceptor (MNXM8975) + H2O (WATER)
Not balanced or not checked.
Compounds:
- 5-guanidino-2-oxopentanoate (MNXM1037; chebi:58489), C6H11N3O3, charge 0, SMILES NC(=[NH2+])NCCCC(=O)C(=O)[O-]
- a reduced two electron carrier (MNXM36; metacycM:Donor-H2), H4*, charge 0, SMILES [H][*]([H])([H])[H]
- NH4(+) (MNXM729302; chebi:28938), H4N, charge 1, SMILES [H][N+]([H])([H])[H]
- D-arginine (MNXM1552; chebi:32689), C6H15N4O2, charge 1, SMILES NC(=[NH2+])NCCC[C@@H]([NH3+])C(=O)[O-]
- Acceptor (MNXM8975; keggC:C00028)
- H2O (WATER; mnx:WATER), H2O, charge 0, SMILES [H]O[H]
EC numbers: 1.4.99.-; 1.4.99.6 (D-arginine dehydrogenase)

The same reaction in each source database:
- MetaCyc RXN-7563: D-arginine + H2O + an oxidized electron carrier => 5-guanidino-2-oxopentanoate + ammonium + a reduced two electron carrier
- ModelSEED rxn24307 (D-arginine dehydrogenase; RXN-7563.c): H2O + D-Arginine + Acceptor = NH3 + 2-Oxo-5-guanidinopentanoate + Donor-H2
